Heparan-sulfate-D-GlcNS (cpd27238) in ModelSEED biochemistry

formula C62H88NO64R3S3, charge -6; SMILES *[NH2+][C@@H](CO[C@@H]1OC[C@@H](O[C@@H]2O[C@H](CO)[C@H](O)[C@H](O[C@@H]3O[C@H](CO)[C@H](O)[C@H](O[C@@H]4O[C@H](C(=O)[O-])[C@@H](O[C@H]5O[C@H](CO)[C@@H](O[C@H]6O[C@@H](C(=O)[O-])[C@@H](O[C@H]7O[C@H](CO)[C@@H](O[C@H]8O[C@H](C(=O)[O-])[C@@H](O[C@H]9O[C@H](CO)[C@@H](O[C@H]%10O[C@@H](C(=O)[O-])[C@@H](O*)[C@H](O)[C@H]%10O)[C@H](O)[C@H]9OS(=O)(=O)[O-])[C@H](O)[C@H]8O)[C@H](O)[C@H]7OS(=O)(=O)[O-])[C@H](O)[C@H]6O)[C@H](O)[C@H]5OS(=O)(=O)[O-])[C@H](O)[C@H]4O)[C@H]3O)[C@H]2O)[C@H](O)[C@H]1O)C(*)=O

Synonyms: a [heparan sulfate] containing GlcNS; a [heparan sulfate]-containing N-sulfoglucosamine; a heparan sulfate containing alpha-D-N-sulfoglucosamine; a heparin containing alpha-D-N-sulfoglucosamine

MetaCyc Heparan-sulfate-D-GlcNS

Formed in:
- 3-phosphoadenylylsulfate + HEPARIN-GLUCOSAMINE <=> Adenosine 3-5-bisphosphate + 2 H+ + Heparan-sulfate-D-GlcNS (rxn19888, EC 2.8.2.8)
Consumed in:
- 3-phosphoadenylylsulfate + Heparan-sulfate-D-GlcNS <=> Adenosine 3-5-bisphosphate + H+ + Heparan-sulfate-3-N-disulfate (rxn17734, EC 2.8.2.23, 2.8.2.29)
- 3-phosphoadenylylsulfate + Heparan-sulfate-D-GlcNS <=> Adenosine 3-5-bisphosphate + H+ + Heparan-GlcN-6-N-bisulfate (rxn21949, EC 2.8.2.-)